Ligand: compound 22 [PMID: 30457869]
Type: synthetic organic

Targets:
- neuraminidase 1 [NEU1] (inhibitor, inhibition; pIC50 4.8; human; PMID 30457869)
- neuraminidase 2 [NEU2] (inhibitor, inhibition; pKi 5.9; human; PMID 30457869)
- neuraminidase 2 [NEU2] (inhibitor, inhibition; pIC50 5.7; human; PMID 30457869)